ribonucleoside-diphosphate reductase
Rhea reaction RHEA:28026

Enzyme classification: EC 1.17.4.1, ribonucleoside-diphosphate reductase
Equation: dUDP + [thioredoxin]-disulfide + H2O = [thioredoxin]-dithiol + UDP
Participants:
- dUDP [dUDP(3−)]: CHEBI:60471; formula C9H11N2O11P2, charge -3; SMILES O=c1ccn([C@H]2C[C@H](O)[C@@H](COP(=O)([O-])OP(=O)([O-])[O-])O2)c(=O)[nH]1
- [thioredoxin]-disulfide: GENERIC:10700; reactive part L-cystine residue (CHEBI:50058, position n/n+3)
- H2O [water]: CHEBI:15377; formula H2O, charge 0; SMILES O
- [thioredoxin]-dithiol: GENERIC:10698; reactive part L-cysteine residue (CHEBI:29950, position n); reactive part L-cysteine residue (CHEBI:29950, position n+3)
- UDP [UDP(3−)]: CHEBI:58223; formula C9H11N2O12P2, charge -3; SMILES O=c1ccn([C@@H]2O[C@H](COP(=O)([O-])OP(=O)([O-])[O-])[C@@H](O)[C@H]2O)c(=O)[nH]1
Reaction SMILES (left to right): O=C1C=CN([C@H]2C[C@H](O)[C@@H](COP(=O)([O-])OP(=O)([O-])[O-])O2)C(=O)N1.*N[C@@H](CSSC[C@H](N*)C(*)=O)C(*)=O.[H]O[H]>>*N[C@@H](CS)C(*)=O.*N[C@@H](CS)C(*)=O.O=C1C=CN([C@@H]2O[C@H](COP(=O)([O-])OP(=O)([O-])[O-])[C@@H](O)[C@H]2O)C(=O)N1
Status: approved, chemically balanced.
Gene Ontology function: GO:0051062 UDP reductase activity
Cross-references: EcoCyc UDPREDUCT-RXN; MetaCyc UDPREDUCT-RXN; KEGG R02018
Specific form of: a 2'-deoxyribonucleoside 5'-diphosphate + [thioredoxin]-disulfide + H2O = a ribonucleoside 5'-diphosphate + [thioredoxin]-dithiol (RHEA:23252)

Enzymes curated in Swiss-Prot (14 proteins, 7 organisms):
- Homo sapiens (Human): RRM1, Ribonucleoside-diphosphate reductase large subunit (P23921; physiological direction right-to-left; experimental; PMID:25237103); RRM2, Ribonucleoside-diphosphate reductase subunit M2 (P31350; physiological direction right-to-left; by similarity); RRM2B, Ribonucleoside-diphosphate reductase subunit M2 B (Q7LG56; physiological direction right-to-left; experimental; PMID:25237103)
- Danio rerio (Zebrafish) (Brachydanio rerio): rrm1, Ribonucleoside-diphosphate reductase large subunit (P79732; physiological direction right-to-left; by similarity); rrm2, Ribonucleoside-diphosphate reductase subunit M2 (P79733; physiological direction right-to-left; by similarity)
- Macaca fascicularis (Crab-eating macaque) (Cynomolgus monkey): RRM2B, Ribonucleoside-diphosphate reductase subunit M2 B (Q4R741; physiological direction right-to-left; by similarity); RRM2, Ribonucleoside-diphosphate reductase subunit M2 (Q4R7Q7; physiological direction right-to-left; by similarity)
- Mesocricetus auratus (Golden hamster): RRM2, Ribonucleoside-diphosphate reductase subunit M2 (Q60561; physiological direction right-to-left; by similarity)
- Mus musculus (Mouse): Rrm1, Ribonucleoside-diphosphate reductase large subunit (P07742; physiological direction right-to-left; by similarity); Rrm2, Ribonucleoside-diphosphate reductase subunit M2 (P11157; physiological direction right-to-left; by similarity); Rrm2b, Ribonucleoside-diphosphate reductase subunit M2 B (Q6PEE3; physiological direction right-to-left; by similarity)
- Pongo abelii (Sumatran orangutan) (Pongo pygmaeus abelii): RRM1, Ribonucleoside-diphosphate reductase large subunit (Q5R919; physiological direction right-to-left; by similarity); RRM2B, Ribonucleoside-diphosphate reductase subunit M2 B (Q5R9G0; physiological direction right-to-left; by similarity)
- Rattus norvegicus (Rat): Rrm2, Ribonucleoside-diphosphate reductase subunit M2 (Q4KLN6; physiological direction right-to-left; by similarity)

Literature: PMID:16376858
